Pathway figure: Sulfiredoxin plays peroxiredoxin-dependent and –independent roles via the HOG signaling pathway in Cryptococcus neoformans and contributes to fungal virulence
Paper: Sulfiredoxin plays peroxiredoxin-dependent and –independent roles via the HOG signaling pathway in Cryptococcus neoformans and contributes to fungal virulence. Rajendra Upadhya, et al. Mol Microbiol. ;90(3):630-648. PMC3943550, F10
Text mining of the figure suggests these Homo sapiens genes: SRXN1, PQBP1, KCNJ4, KMT2A, GPD1, TF, BUB1B

Caption: A sulfiredoxin (Srx1) in C. neoformans has two-independent roles in oxidative stress response and fludioxonil-mediated cell death, both of which are mediated by the HOG pathway, consisting of the two-component phosphorelay system containing histidine kinases (Tco proteins), a phosphotransfer protein (Ypd1), and a response regulator (Ssk1), and the MAPK module containing the Ssk2 MAPKKK, the Pbs2 MAPKK (may act as a scaffolding protein), and Hog1 MAPK. In response to peroxide, Tco2 and other unknown sensors appear to activate the HOG pathway and induce SRX1 expression in a dose-dependent manner (). Srx1 is required for recycling of a peroxiredoxin, Tsa1, which plays a key role in detoxifying incoming peroxide. The oxidized, sulfenic acid (SOH) of Tsa1 is reduced back to the cysteine residue (SH) by the thioredoxin system (Trx1). In the absence of Srx1, Tsa1 can be inactivated by hyperoxidation upon exposure to high levels of peroxide and eventually degraded, which make cells more vulnerable to peroxide stress. Another peroxiredoxin, Tsa3, plays a minor role in defending cells against certain oxidants, including superoxide anions and diamide, and antifungal drugs. The HOG pathway is involved in peroxide adaptation without involvement of Srx1. In response to fludioxonil, which is a phenylpyrrole class of fungicide, Tco1 and Tco2 activate the HOG pathway (), which activates expression of its target genes, including GPD1 () and HRK1 (), and triggers over-accumulation of intracellular glycerol. Upon the increased internal turgor pressure, cells become swollen, which causes cytokinesis defect and growth arrest (). In addition, the HOG pathway activates expression of SRX1, which promotes cell swelling without controlling intracellular glycerol synthesis.
